SBML model, repository rivm-syso/pbk-demo-models: simple

Compartments: gut (size 1) ; blood (size 0.259) ; liver (size 0.08995) ; rest-of-body (size 3.15105) ; urine (size 1) 

Species
- amount of chemical in gut: symbol AGut; in gut; initial 0
- amount of chemical in blood: symbol ABlood; in blood; initial 0
- amount of chemical in liver: symbol ALiver; in liver; initial 0
- amount of chemical in rest-of-body: symbol ARest; in rest-of-body; initial 0
- amount of chemical in urine: symbol AUrine; in urine; initial 0

Reactions
1. _J0: amount of chemical in gut <=> amount of chemical in liver
   rate = AGut * Ka
2. _J1: amount of chemical in blood <=> amount of chemical in liver
   rate = QL * ABlood / Blood
3. _J2: amount of chemical in liver <=> amount of chemical in blood
   rate = QL * ALiver / Liver / PCLiver
4. _J3: amount of chemical in blood <=> amount of chemical in rest-of-body
   rate = QR * ABlood / Blood
5. _J4: amount of chemical in rest-of-body <=> amount of chemical in blood
   rate = QR * ARest / Rest / PCRest
6. _J5: amount of chemical in blood <=> amount of chemical in urine
   rate = ABlood / Blood * CLUrine

Rules and equations
- Blood = BW * VBc
- Liver = BW * VLc
- Rest = BW * VRc
- d(Age)/dt = 1 / (24 * 365) * 1
- d(BW)/dt = kGrowth * ln(BWAdult / BW) * BW
- QC = QCC * BW^0.75
- QL = QC * QLc
- QR = QC * QRc

Parameters
AgeInit (age at start of simulation) = 0 31557600*second; Age (age during simulation) = 0 31557600*second; BWInit (body weight at start of simulation) = 3.5 10^3 gram; BW (body weight during simulation) = 3.5 10^3 gram; BWAdult (asymptotic/mature body weight) = 70 10^3 gram; kGrowth (growth-rate constant) = 3e-05 3600*second^-1; VRc (rest-of-body as fraction of total bodyweight) = 0.9003 litre 10^3 gram^-1; VLc (liver as fraction of total bodyweight) = 0.0257 litre 10^3 gram^-1; VBc (blood as fraction of total bodyweight) = 0.074 litre 10^3 gram^-1; QCC (cardiac output as function of body weight) = 15 litre 3600*second^-1 10^3 gram^-0.75; QRc (fraction of blood flow to rest-of-body) = 0.773 dimensionless; QLc (fraction of blood flow to liver) = 0.227 dimensionless
PCLiver (partition coefficient liver:blood) = 2 dimensionless; PCRest (partition coefficient rest:blood) = 1.2 dimensionless; CLUrine (urinary excretion rate) = 10 litre 3600*second^-1; Ka (absorption rate from gut to liver) = 0.05 3600*second^-1